MNXR173431: 1,4-alpha-D-Glucan:1,4-alpha-D-glucan 4-alpha-D-glycosyltransferase

Reaction: alpha-D-glucose + Amylose = alpha-maltose
Mass and charge balanced.
Compounds:
- alpha-D-glucose (MNXM1105027; chebi:17925), C6H12O6, charge 0, SMILES OC[C@H]1O[C@H](O)[C@H](O)[C@@H](O)[C@@H]1O
- Amylose (MNXM727744; seedM:cpd11735), C6H10O5*2, charge 0, SMILES [*]O[C@H]1O[C@H](CO)[C@@H]([*])[C@H](O)[C@H]1O
- alpha-maltose (MNXM1106002; chebi:18167), C12H22O11, charge 0, SMILES OC[C@H]1O[C@H](O[C@H]2[C@H](O)[C@@H](O)[C@@H](O)O[C@@H]2CO)[C@H](O)[C@@H](O)[C@@H]1O
EC numbers: 2.4.1.25 (4-alpha-glucanotransferase)

The same reaction in each source database:
- ModelSEED rxn15533 (1,4-alpha-D-Glucan:1,4-alpha-D-glucan 4-alpha-D-glycosyltransferase; DPE1; R05196; glycosyl hydrolase family 77 (4-alpha-glucanotransferase)): Amylose + alpha-D-Glucose = alpha-Maltose
- ModelSEED rxn31280 (glycosyl hydrolase family 77 (4-alpha-glucanotransferase); DPE1, chloroplastic; 1,4-alpha-D-Glucan:1,4-alpha-D-glucan 4-alpha-D-glycosyltransferase; DPE1; R_R05196N_p; glycosyl hydrolase family 77 (4-alpha-glucanotransferase)): alpha-Maltose = Amylose + alpha-D-Glucose
